Roles of hnRNPs in the impaired granulocytic differentiation of BCR/ABL transformed myeloid progenitor cells
Functions of Heterogeneous Nuclear Ribonucleoproteins in Stem Cell Potency and Differentiation. Qishan Chen, et al. Biomed Res Int. 2013;2013:623978. PMC3745930, Figure 5

Roles of hnRNPs in the impaired granulocytic differentiation of BCR/ABL transformed myeloid progenitor cells. Both hnRNP E2 and FUS function as the downstream regulators of BCR/ABL oncoprotein and have been implicated in chronic myelogenous leukemia by preventing granulocytic differentiation from myeloid progenitor cells through inhibiting G-CSFR and blocking G-CSF signaling, which finally disrupt the normal myeloid cell differentiation or maturation pathway, resulting in myeloid progenitor cell accumulation abnormally in the bone marrow and circulation.

Text mining of the figure suggests these Homo sapiens genes: BCR, FUS, EBP
